MIBiG BGC0000220: enterocin

Organism: Streptomyces maritimus (NCBI taxon 115828)
Biosynthetic class: PKS, Type II
Locus: AF254925.1. Evidence linking the locus to the compound: Knock-out studies; Enzymatic assays; Heterologous expression; Gene expression correlated with compound production
Annotation: completeness complete, quality questionable.

Compounds
- enterocin: C22H20O10, 444.1056 Da; SMILES [H][C@]12C[C@@]3(O)[C@@H](C4=CC(OC)=CC(=O)O4)[C@](O)([C@H](C(=O)C4=CC=CC=C4)[C@@]3(O)C(=O)O1)[C@@H]2O; bioactivity: antibacterial; database ids npatlas:NPA09644

Genes, in cluster order
- encE (AAF81720.1; 163 aa, + strand): putative regulatory protein EncE. predicted role: regulatory
- encF (AAF81721.1; 283 aa, + strand): putative transcriptional regulator EncF. predicted role: regulatory
- encG (AAF81722.1; 163 aa, - strand): EncG
- encH (AAF81723.1; 535 aa, + strand): putative acyl-CoA ligase EncH. predicted role: biosynthetic, additional; domain order AMP-binding
- encI (AAF81724.1; 258 aa, + strand): putative enoyl-CoA hydratase EncI. predicted role: biosynthetic, additional; domain order ECH
- encJ (AAF81725.1; 400 aa, - strand): putative beta-oxoacyl-CoA thiolase EncJ. predicted role: biosynthetic, additional
- encK (AAF81726.1; 241 aa, - strand): putative O-methyl transferase EncK
- encD (AAF81727.1; 266 aa, - strand): putative ketoreductase EncD. predicted role: biosynthetic, additional; domain order PKS_KR
- encA (AAF81728.1; 423 aa, + strand): putative keto synthase alpha EncA. predicted role: biosynthetic; domain order PKS_KS(Iterative-KS)
- encB (AAF81729.1; 407 aa, + strand): putative keto synthase beta EncB. predicted role: biosynthetic; domain order PKS_KS(Iterative-KS)
- encC (AAF81730.1; 82 aa, + strand): putative acyl carrier protein EncC. predicted role: biosynthetic, additional; domain order ACP
- encL (AAF81731.1; 340 aa, + strand): putative acyl transferase EncL. predicted role: biosynthetic, additional; domain order PKS_AT
- encM (AAF81732.1; 464 aa, + strand): putative FAD-dependent oxygenase EncM. predicted role: biosynthetic, additional
- encN (AAF81733.1; 522 aa, + strand): putative aryl-CoA ligase EncN. predicted role: biosynthetic, additional; domain order AMP-binding
- encO (AAF81734.1; 130 aa, - strand): EncO
- encP (AAF81735.1; 523 aa, - strand): putative phenylalanine ammonia lyase EncP
- encQ (AAF81736.1; 81 aa, - strand): putative ferredoxin EncQ
- encR (AAF81737.1; 401 aa, - strand): putative p450 monooxygenase EncR. predicted role: biosynthetic, additional; domains p450
- encS (AAF81739.1; 215 aa, - strand): putative regulatory protein EncS. predicted role: regulatory
- encT (AAF81738.1; 482 aa, + strand): putative efflux protein EncT. predicted role: transport

References: PMID 24162851, PMID 17704772, PMID 11137817, PMID 770404